A compound

[Properties]
* Formula: C28H42N4O6
* Exact mass: 530.3104
* Mol weight: 530.6563

Name of this compound: Kukoamine C
KEGG compound C17617

[Cross-references]
* PubChem: 96023961
* ChEBI: 81222
* NIKKAJI: J983.924K
